Reaction: 2-oxoglutarate (MNXM1368744) + (1R,2S,3S,4S,5S,8R,9R,12R)-5-Hydroxy-8-(hydroxymethyl)-4-methyl-13-methylidenetetracyclo[10.2.1.01,9.03,8]pentadecane-2,4-dicarboxylic acid (MNXM3993) + O2 (MNXM735438) = CO2 (MNXM13) + succinate (MNXM25) + gibberellin A36 (MNXM3999)
Not balanced or not checked.
Compounds:
- 2-oxoglutarate (MNXM1368744; chebi:16810), C5H4O5, charge -2, SMILES O=C([O-])CCC(=O)C(=O)[O-]
- (1R,2S,3S,4S,5S,8R,9R,12R)-5-Hydroxy-8-(hydroxymethyl)-4-methyl-13-methylidenetetracyclo[10.2.1.01,9.03,8]pentadecane-2,4-dicarboxylic acid (MNXM3993; chebi:182499), C20H28O6, charge 0, SMILES C=C1C[C@]23C[C@H]1CC[C@H]2[C@]1(CO)CC[C@H](O)[C@@](C)(C(=O)O)[C@H]1[C@@H]3C(=O)O
- O2 (MNXM735438; chebi:15379), O2, charge 0, SMILES O=O
- CO2 (MNXM13; chebi:16526), CO2, charge 0, SMILES O=C=O
- succinate (MNXM25; chebi:30031), C4H4O4, charge -2, SMILES O=C([O-])CCC(=O)[O-]
- gibberellin A36 (MNXM3999; chebi:29595), C20H26O6, charge 0, SMILES C=C1C[C@]23C[C@H]1CC[C@H]2[C@]1(C=O)CC[C@H](O)[C@@](C)(C(=O)O)[C@H]1[C@@H]3C(=O)O

The same reaction in each source database:
- ModelSEED: O2 + 2-Oxoglutarate + Gibberellin A37 open lactone = CO2 + Succinate + H+ + Gibberellin A36

Names: RXN-7590; reac_938

Source identifiers: ModelSEED rxn30905
MetaNetX MNXR179491
